Relations of Homo sapiens ELOVL6 in Comparative Toxicogenomics Database, through Pathway Commons
This database curates links between chemicals and genes. Its gene-to-gene pairs are inferred by rule, often only because both genes are linked to the same chemical, so the cited papers may not show a direct effect.

ELOVL6 has its expression controlled by IL1B [PMID 32613381]; INS [PMID 28628672, 32613381]; NR1H3 [PMID 30003287]; PPARA [PMID 19710929]; TNF [PMID 32613381].
ELOVL6 is affected by 2,3,7,8-tetrachlorodibenzodioxine [PMID 19770486, 20005886, 20106945, 21632981, 21851831, 23238561 and 2 more]; 2-methylcholine [PMID 21179406]; 3-isobutyl-1-methyl-7H-xanthine [PMID 28628672]; CGP 52608 [PMID 28238834]; Dasatinib [PMID 20579391]; Enterolactone [PMID 19167446]; GW 4064 [PMID 30611723]; Glucose [PMID 32613381]; N(alpha)-methyl-L-tryptophan [PMID 31054353]; Resveratrol [PMID 19167446, 23557933]; Rosiglitazone [PMID 24534255, 32613381]; Sodium oleate [PMID 32613381]; Tesaglitazar [PMID 24534255]; aflatoxin B1 [PMID 19770486, 21641981, 27153756]; all-trans-retinoic acid [PMID 33167477]; amiodarone [PMID 24489787, 29248575]; aristolochic acid A [PMID 33212167]; azaspiracid [PMID 28939011]; benzene [PMID 20359517]; benzo[a]pyrene [PMID 19770486, 20064835, 20106945, 21632981, 22228805, 27901495]; benzo[a]pyrene diol epoxide I [PMID 19150397, 20382639]; beta-naphthoflavone [PMID 31225620]; bezafibrate [PMID 24534255]; bisphenol F [PMID 28628672]; butan-1-ol [PMID 29432896].
ELOVL6 is affected by butanal [PMID 26079696]; cisplatin [PMID 19561079, 27594783]; cobalt dichloride [PMID 19376846, 22941251, 24386269]; copper(II) chloride [PMID 34921933]; copper(II) sulfate [PMID 19549813]; coumestrol [PMID 19167446]; cyclosporin A [PMID 19224547, 19770486, 20106945, 25562108, 27989131]; dexamethasone [PMID 25047013, 28628672]; dichloromethane [PMID 20359517]; dicrotophos [PMID 28302478]; dimethylarsinous acid [PMID 23487506]; dioxygen [PMID 20880076, 26516004]; ethanol [PMID 29432896]; ethyl methanesulfonate [PMID 23649840]; ethylbenzene [PMID 20359517]; farnesol [PMID 30611723]; fenofibrate [PMID 24534255]; formaldehyde [PMID 23649840]; hexadecanoic acid [PMID 30547786, 32613381]; hydralazine [PMID 17183730]; indometacin [PMID 28628672]; isobutanol [PMID 29432896]; mercury dichloride [PMID 24118919]; metformin [PMID 28576465]; methyl methanesulfonate [PMID 23649840, 26011545].
ELOVL6 is affected by methylmercury chloride [PMID 24118919]; methylparaben [PMID 31745603]; o-xylene [PMID 20359517]; obeticholic acid [PMID 27939613]; oleic acid [PMID 24534255, 30547786, 30611723]; paracetamol [PMID 21420995, 22230336, 25704631]; perfluorononanoic acid [PMID 32588087]; perfluorooctane-1-sulfonic acid [PMID 32588087]; perfluorooctanoic acid [PMID 16221955, 18467677, 23427857, 25868421]; pirinixic acid [PMID 19710929]; progesterone [PMID 18070364]; quercetin [PMID 21632981]; saroglitazar [PMID 32613381]; sulforaphane [PMID 31838189]; toluene [PMID 20359517]; trichloroethene [PMID 19448997, 20359517]; trichostatin A [PMID 24935251]; troglitazone [PMID 25572481, 28973697]; tunicamycin [PMID 29453283]; urethane [PMID 28818685]; valproic acid [PMID 17183730, 17963808, 23179753, 24935251, 25979313, 27188386 and 2 more]; zoledronic acid [PMID 24714768].
ELOVL6 is in a complex with RORA.